# Guanine nucleotide-binding protein G(s) subunit alpha isoforms short (gene GNAS, UniProt P04896, BMDBP02193, locus 13q22)

Organism: Bos taurus
Type: enzyme
EC: 3.6.5.-
General function: Involved in GTP binding
Specific function: Guanine nucleotide-binding proteins (G proteins) function as transducers in numerous signaling pathways controlled by G protein-coupled receptors (GPCRs). Signaling involves the activation of adenylyl cyclases, resulting in increased levels of the signaling molecule cAMP (PubMed:2022671, PubMed:9395396, PubMed:11087399, PubMed:15591060, PubMed:16766715, PubMed:19243146). GNAS functions downstream of several GPCRs, including beta-adrenergic receptors. Stimulates the Ras signaling pathway via RAPGEF2 (By similarity).

## Associated metabolites
Guanine